Relations of Homo sapiens HUNK in Comparative Toxicogenomics Database, through Pathway Commons
Gene-to-gene relations here were derived automatically, often by joining two papers through a shared chemical. They need not mean that one gene acts on the other.

HUNK has its expression controlled by PPARA [PMID 19710929].
HUNK is affected by 2,3,7,8-tetrachlorodibenzodioxine [PMID 25975270, 26290441, 27913140]; 4,4'-sulfonyldiphenol [PMID 31601247]; BKM120 [PMID 36139627]; N(alpha)-methyl-L-tryptophan [PMID 31054353]; acrylamide [PMID 32763439]; aflatoxin B1 [PMID 30157460]; all-trans-retinoic acid [PMID 21934132, 33167477]; aristolochic acid A [PMID 33212167]; belinostat [PMID 27188386]; benzo[a]pyrene [PMID 27901495]; benzo[e]pyrene [PMID 30157460]; bisphenol A [PMID 33670352]; bisphenol F [PMID 31601247]; doxorubicin [PMID 29803840]; fonofos [PMID 22847954]; fulvestrant [PMID 31601247]; methapyrilene [PMID 30157460]; parathion [PMID 22847954]; pirinixic acid [PMID 19710929]; sotorasib [PMID 36139627]; sunitinib [PMID 31533062]; terbufos [PMID 22847954]; trametinib [PMID 36139627]; urethane [PMID 28818685]; valproic acid [PMID 17292431, 17963808, 20546886, 23179753, 24935251, 25979313 and 3 more].